EC 2.5.1.90: all-trans-octaprenyl-diphosphate synthase (BRENDA) (part 2 of 2)
Reaction: (2E,6E)-farnesyl diphosphate + 5 isopentenyl diphosphate = 5 diphosphate + all-trans-octaprenyl diphosphate

Protein in Escherichia coli K12: ispB (P0AD57) (K12 strain SF5) [Takahashi 2018]
Natural substrates and products in Escherichia coli K12: (2E,6E)-farnesyl diphosphate + 5 isopentenyl diphosphate -> 5 diphosphate + all-trans-octaprenyl diphosphate [Takahashi 2018]
Substrates and products in Escherichia coli K12: (2E,6E)-farnesyl diphosphate + 5 isopentenyl diphosphate -> 5 diphosphate + all-trans-octaprenyl diphosphate ((2E,6E)-farnesyl diphosphate is the most effective substrate) [Takahashi 2018]; dimethylallyl diphosphate + isopentenyl diphosphate -> diphosphate + octaprenyl diphosphate + nonaprenyl diphosphate (0.7% activity compared to (2E,6E)-farnesyl diphosphate) [Takahashi 2018]; geranyl diphosphate + isopentenyl diphosphate -> ? (5.3% activity compared to (2E,6E)-farnesyl diphosphate) [Takahashi 2018]; geranylgeranyl diphosphate + isopentenyl diphosphate -> ? (53.4% activity compared to (2E,6E)-farnesyl diphosphate) [Takahashi 2018]

Protein in Schizosaccharomyces pombe: studied in [Cui 2010]
Variants in Schizosaccharomyces pombe: R321A (expression of Schizosaccharomyces pombe decaprenyl diphosphate synthase Dps1 or D-less polyprenyl diphosphate synthase Dlp1 recover the thermo-sensitive growth of an Escherichia coli ispB R321A mutant and restor IspB activity and production of coenzyme Q-8. IspB interacts with Dlp1 or Dps1, forming a high-molecular weight complex that stabilizes IspB, leading to full functionality) [Cui 2010]
Subunits in Schizosaccharomyces pombe: IspB interacts with Schizosaccharomyces pombe decaprenyl diphosphate synthase Dps1 and D-less polyprenyl diphosphate synthase Dlp1, forming a high-molecular weight complex that stabilizes IspB [Cui 2010]
Cloning in Schizosaccharomyces pombe: expression in Escherichia coli [Cui 2010]

Names used in unnamed organism: octaprenyl pyrophosphate [Fujisaki 1986]; OPP synthetase [Fujisaki 1986]; octaprenyl-diphosphate synthase [Kainou 2001]

Protein in Streptococcus agalactiae serogroup III: Q8E3H0 [Franza 2016]
Function in Streptococcus agalactiae serogroup III: physiological function (gene product of gbs1789 is involved in the biosynthesis of long-chain demethylmenaquinones. A gbs1789 mutant cannot respire in the presence of heme and dihydroxy-2-naphthoic acid. Isoprenoid side chains from Group B Streptococcus demethylmenaquinones are produced by the protein encoded by the gbs1783 gene, since this gene can complement an Escherichia coli ispB mutant defective for isoprenoids chain synthesis) [Franza 2016]
Names used in Streptococcus agalactiae serogroup III: gbs1789 [Franza 2016]

Protein in Thermotoga maritima DSM 3109: TM_1535 (Q9X1M1) [Kuo 2002b]
Natural substrates and products in Thermotoga maritima DSM 3109: (2E,6E)-farnesyl diphosphate + 5 isopentenyl diphosphate -> 5 diphosphate + all-trans-octaprenyl diphosphate (the polymer all-trans C40-octaprenyl pyrophosphate forms the side chain of ubiquinone that is involved in electron transport system to produce ATP) [Kuo 2002b]
Substrates and products in Thermotoga maritima DSM 3109: (2E,6E)-farnesyl diphosphate + 5 isopentenyl diphosphate -> 5 diphosphate + all-trans-octaprenyl diphosphate (the product of chain elongation catalyzed by the Thermotoga maritima enzyme is C40 and the rate of its conversion to C45 is negligible. Under single-turnover condition with 0.01 mM octaprenyl pyrophosphate synthase/farnesyl pyrophosphate complex and 0.001 mM isopentenyl pyrophosphate, only the C20 is formed) [Kuo 2002b]

Protein in Haemophilus influenzae: ispB (P44916) [Okada 1997]
Variants in Haemophilus influenzae: expression rescues an Escherichia coli chromosomal ispB disruptant [Okada 1997]

Protein in Synechocystis sp. PCC 6803: studied in [Okada 1997]
Variants in Synechocystis sp. PCC 6803: expression rescues an Escherichia coli chromosomal ispB disruptant [Okada 1997]

Protein in Helicobacter pylori: HP_0240 (O25023) [Zhang 2012]
Crystal structure in Helicobacter pylori: native enzyme and selenomethionine derivative, to 2.0 A and 2.8 A resolution, respectively. Residues Arg87, Lys36 and Arg39 are essential for isopentenyl diphosphate binding. Residues Lys162, Lys224 and Gln197 are involved in farnesyl diphosphate binding. The second DDXXD motif may be involved in farnesyl diphosphate binding by Mg2+-mediated interactions, Leu127 is probably involved in product chain length determination and the intermediate products such as geranylgeranyl diphosphate need a rearrange to occupy the binding site of farnesyl diphosphate and then isopentenyl diphosphate is reloaded [Zhang 2012]

Protein in Streptococcus agalactiae serogroup III NEM316: Q8E3H0 [Franza 2016]

References:
[Fujisaki 1986] Fujisaki, S.; Nishino, T.; Katasuki, H. Isoprenoid synthesis in Escherichia coli. Separation and partial purification of four enzymes involved in the synthesis (1986), J. Biochem., 99, 1327-1337.
[Kainou 2001] Kainou, T.; Okada, K.; Suzuki, K.; Nakagawa, T.; Matsuda, H.; Kawamukai, M. Dimer formation of octaprenyl-diphosphate synthase (IspB) is essential for chain length determination of ubiquinone (2001), J. Biol. Chem., 276, 7876-7883.
[Cui 2010] Cui, T.Z.; Kaino, T.; Kawamukai, M. A subunit of decaprenyl diphosphate synthase stabilizes octaprenyl diphosphate synthase in Escherichia coli by forming a high-molecular weight complex (2010), FEBS Lett., 584, 652-656.
[Okada 1997] Okada, K.; Minehira, M.; Zhu, X.; Suzuki, K.; Nakagawa, T.; Matsuda, H.; Kawamukai, M. The ispB gene encoding octaprenyl diphosphate synthase is essential for growth of Escherichia coli (1997), J. Bacteriol., 179, 3058-3060.
[Zhang 2012] Zhang, J.; Zhang, X.; Zhang, R.; Wu, C.; Guo, Y.; Mao, X.; Guo, G.; Zhang, Y.; Wang, D.C.; Li, D.; Zou, Q. Modeling studies with Helicobacter pylori octaprenyl pyrophosphate synthase reveal the enzymatic mechanism of trans-prenyltransferases (2012), Int. J. Biochem. Cell Biol., 44, 2116-2123.
[Franza 2016] Franza, T.; Delavenne, E.; Derre-Bobillot, A.; Juillard, V.; Boulay, M.; Demey, E.; Vinh, J.; Lamberet, G.; Gaudu, P. A partial metabolic pathway enables group b Streptococcus to overcome quinone deficiency in a host bacterial community (2016), Mol. Microbiol., 102, 81-91.
[Kuo 2002b] Kuo, T.; Liang, P. Reaction kinetic pathway of the recombinant octaprenyl pyrophosphate synthase from Thermotoga maritima How is it different from that of the mesophilic enzyme (2002), Biochim. Biophys. Acta, 1599, 125-133 .
[Takahashi 2018] Takahashi, H.; Aihara, Y.; Ogawa, Y.; Murata, Y.; Nakajima, K.I.; Iida, M.; Shirai, M.; Fujisaki, S. Suppression of phenotype of Escherichia coli mutant defective in farnesyl diphosphate synthase by overexpression of gene for octaprenyl diphosphate synthase (2018), Biosci. Biotechnol. Biochem., 82, 1003-1010 .